# Tumor necrosis factor receptor superfamily member 11B (gene TNFRSF11B, UniProt O00300, HMDBP02763, locus 8q24); also called Osteoclastogenesis inhibitory factor, Osteoprotegerin

Organism: Homo sapiens
Location: Secreted
General function: Involved in protein binding
Specific function: Acts as decoy receptor for RANKL and thereby neutralizes its function in osteoclastogenesis. Inhibits the activation of osteoclasts and promotes osteoclast apoptosis in vitro. Bone homeostasis seems to depend on the local RANKL/OPG ratio. May also play a role in preventing arterial calcification. May act as decoy receptor for TRAIL and protect against apoptosis. TRAIL binding blocks the inhibition of osteoclastogenesis
Domains: Death (PF00531), TNFR_c6 (PF00020)

## Associated metabolites
Calcium

## Gene Ontology
Function: binding; protein binding; signal transducer activity; receptor activity; molecular transducer activity
Process: regulation of biological process; biological regulation; regulation of cellular process; signal transduction

## References
PMID 14702039, PMID 15489334, PMID 15340161, PMID 9108485, PMID 9492069, PMID 9688283, PMID 9571159, PMID 12110935, PMID 9168977, PMID 9603945, PMID 9478964, PMID 11505389, PMID 12189164